N-Acetyl-alpha-neuraminate (cpd21148) in ModelSEED biochemistry

formula C11H18NO9, charge -1, mass 309.0; SMILES CC(=O)N[C@H]1[C@H]([C@H](O)[C@H](O)CO)O[C@@](O)(C(=O)[O-])C[C@@H]1O; InChIKey SQVRNKJHWKZAKO-YRMXFSIDSA-M

Synonyms: 5-acetamido-3,5-dideoxy-D-glycero-alpha-D-galacto-non-2-ulopyranosonate; alpha-N-acetylneuraminate; alpha-Neu5Ac

KEGG C19909; MetaCyc CPD0-1122; ChEBI 58770

Formed in:
- H2O + Phosphoenolpyruvate + N-Acetyl-D-mannosamine => Phosphate + N-Acetyl-alpha-neuraminate (rxn15254, EC 2.5.1.56)
- H2O + N-Acetylneuraminate 9-phosphate => Phosphate + N-Acetyl-alpha-neuraminate (rxn15256, EC 3.1.3.29)
- H2O + N-Acetyl-O-acetylneuraminate <=> Acetate + H+ + N-Acetyl-alpha-neuraminate (rxn15264, EC 3.1.1.53)
- H2O + GM2 <=> GA2 + N-Acetyl-alpha-neuraminate (rxn15485, EC 3.2.1.18)
- H2O + GT1b <=> GD1b + N-Acetyl-alpha-neuraminate (rxn15517, EC 3.2.1.18)
- H2O + N-Acetyl-4-O-acetylneuraminate => Acetate + H+ + N-Acetyl-alpha-neuraminate (rxn15759, EC 3.1.1.53)
- H2O + N-Acetyl-9-O-acetylneuraminate => Acetate + H+ + N-Acetyl-alpha-neuraminate (rxn15761, EC 3.1.1.53)
- H2O [inside] + ATP [inside] + N-Acetyl-alpha-neuraminate [outside] => ADP [inside] + Phosphate [inside] + H+ [inside] + N-Acetyl-alpha-neuraminate [inside] (rxn18438, EC 3.6.3.17)
Consumed in:
- CTP + N-Acetyl-alpha-neuraminate => PPi + CMP-N-acetylneuraminate (rxn15145, EC 2.7.7.43)
- O2 + 2 H+ + 2 Ferrocytochrome b5 + N-Acetyl-alpha-neuraminate <=> H2O + NeuNGc + 2 Ferricytochrome b5 (rxn15252, EC 1.14.18.2)
- Acetyl-CoA + N-Acetyl-alpha-neuraminate <=> CoA + N-Acetyl-4-O-acetylneuraminate (rxn15258, EC 2.3.1.44)
- Acetyl-CoA + N-Acetyl-alpha-neuraminate <=> CoA + N-Acetyl-7-O-acetylneuraminate (rxn15260, EC 2.3.1.45)
- Acetyl-CoA + N-Acetyl-alpha-neuraminate <=> CoA + N-Acetyl-9-O-acetylneuraminate (rxn15262, EC 2.3.1.45)
- N-Acetyl-alpha-neuraminate <=> Pyruvate + N-Acetyl-D-mannosamine (rxn15266, EC 4.1.3.3)
- LacCer + N-Acetyl-alpha-neuraminate <=> H2O + GM3 (rxn15404, EC 3.2.1.18)
- Cerebroside + N-Acetyl-alpha-neuraminate <=> H2O + GM4 (rxn15442, EC 3.2.1.18)
- GM1 + N-Acetyl-alpha-neuraminate <=> H2O + GD1a (rxn15487, EC 3.2.1.18)
- GT1b + N-Acetyl-alpha-neuraminate <=> H2O + GQ1 (rxn15515, EC 3.2.1.18)
- N-Acetyl-alpha-neuraminate <=> N-Acetyl-beta-neuraminate (rxn16638, EC 5.1.3.24)
- N-Acetyl-alpha-neuraminate <=> aceneuramate (rxn56383)
- N-Acetyl-alpha-neuraminate <=> H2O + 2,7-Anhydro-alpha-N-acetylneuraminic acid (rxn59628)
- N-Acetyl-alpha-neuraminate => H2O + 2-Deoxy-2,3-dehydro-N-acetylneuraminic acid (rxn60395)